2-phenylphenol
Mus musculus, Comparative Toxicogenomics Database, MeSH C004369

2-phenylphenol results in increased expression of protein:
- Orm1, Phex, Vegfa (PMID 20025956)

2-phenylphenol results in decreased activity of protein:
- Ar (PMID 18294747)

2-phenylphenol results in increased expression of mRNA:
- Cyp1a1 (PMID 23665931)

Interactions in context:
- [2-phenylphenol binds to and results in decreased activity of PTGS2 protein] which results in decreased chemical synthesis of and results in decreased secretion of Prostaglandin D2 (PMID 26359731)
- UGT1A6A protein results in increased glucuronidation of 2-phenylphenol (PMID 8068691)

Effects on cell and tissue processes:
- 2-phenylphenol results in decreased T cell differentiation, in Thymocytes (PMID 23665931)
